Hepatocarcinogenesis Prevention by Pirfenidone Is PPARG Mediated and Involves Modification of Nuclear NF-kB p65/p50 Ratio
Hepatocarcinogenesis Prevention by Pirfenidone Is PPARγ Mediated and Involves Modification of Nuclear NF-kB p65/p50 Ratio. Jorge Antonio Silva-Gomez, et al. Int J Mol Sci. 2021 Nov;22(21):11360. PMC8583060, F8

Summary mechanism of action of PFD in the early stages of HCC. Left panel: Molecular mechanisms activated in the development of HCC; transduction of proinflammatory genes regulated by the NF-kB p65/p50 heterodimer. Right panel: PFD is a ligand/agonist of PPARγ activating it signaling pathway and modifying NF-kB p65/p50 translocation, preventing inflammation, and increasing p53 activity and caspase 3 activation, avoiding HCC development.
